# Axin-Dvl-Gsk complex
Organism: Mus musculus
Source: CORUM 5.0

Subunits:
- Axin1
- Dvl1
- Gsk3b